REG1 (SGD:S000002435)
Organism: Saccharomyces cerevisiae S288C
Type: Gene Ontology causal activity model

Annotated activities:
- REG1 acts in protein catabolic process in the vacuole [PMID 14684743]
- REG1 acts in cellular response to glucose starvation [PMID 19723765]
- REG1 acts in response to unfolded protein [PMID 25730376]
- REG1 has protein phosphatase regulator activity [PMID 11412094]
Other statements:
- REG1 (located in cytoplasm) [PMID 10454550]
- REG1 (part of protein phosphatase type 1 complex) [PMID 10454550]